MNXR119909: reaction in the MetaNetX namespace

Reaction: GDP-6-deoxy-4-keto-D-arabino-heptose = GDP-6-deoxy-4-keto-L-xylo-heptose
Mass and charge balanced.
Compounds:
- GDP-6-deoxy-4-keto-D-arabino-heptose (MNXM1100433; metacycM:CPD-17407), C17H23N5O16P2, charge -2, SMILES NC1=NC2=C(N=CN2[C@@H]2O[C@H](COP(=O)([O-])OP(=O)([O-])O[C@H]3O[C@H](CCO)C(=O)[C@@H](O)[C@@H]3O)[C@@H](O)[C@H]2O)C(=O)N1
- GDP-6-deoxy-4-keto-L-xylo-heptose (MNXM1100611; metacycM:CPD-17418), C17H23N5O16P2, charge -2, SMILES NC1=NC2=C(N=CN2[C@@H]2O[C@H](COP(=O)([O-])OP(=O)([O-])O[C@H]3O[C@@H](CCO)C(=O)[C@@H](O)[C@@H]3O)[C@@H](O)[C@H]2O)C(=O)N1
EC numbers: 5.1.3

The same reaction in each source database:
- MetaCyc RXN-16167: GDP-6-deoxy-4-keto-D-arabino-heptose <=> GDP-6-deoxy-4-keto-L-xylo-heptose
- ModelSEED rxn42222: GDP-6-deoxy-4-keto-D-arabino-heptose = GDP-6-deoxy-4-keto-L-xylo-heptose
